FAO signaling pathway and ferroptosis in BC
Lipid metabolic reprograming: the unsung hero in breast cancer progression and tumor microenvironment. Mengting Wan, et al. Mol Cancer. 2025;24(NA). PMC11874147, F3

FAO signaling pathway and ferroptosis in BC. 1) FAs are catalyzed by ACSLs to produce acyl-CoA, which is subsequently converted to CPT1 on the outer mitochondrial membrane. The cleavage of acyl-CoA into acetyl CoA in mitochondrion is aided by β-oxidation. FAO is involved in various facets of malignant behaviors in BC, encompassing energy production and redox equilibrium for cancer cell proliferation, drug resistance, metastasis, and the EMT. 2) Transcription factors such as Myc, AR, and STAT3 serve as significant regulators in BC. Modifications in these genes subsequently enhance the expression of crucial enzymes implicated in fatty acid oxidation and ferroptosis. Furthermore, acyl-CoA generated by fatty acid oxidation serves as a crucial cofactor in the post-translational acetylation of histones. Transcriptional and posttranscriptional regulatory mechanisms result in lipid metabolic changes in BC. 3) Ferroptosis is an acknowledged kind of programmed cell death induced by reactive oxygen species-mediated lipid peroxidation, which directly leads to cell death characterized by the degradation of lipid membranes. Ferroptosis inducers erastin and RSL3 elevate ROS and iron levels and induce the mortality of BC cells. In TME, oleic acid released from adipocytes prevented lipid peroxidation and ferroptosis. Interferon-γ generated by CD8 + cytotoxic T lymphocytes causes the downregulation of SLC7A11, resulting in lipid peroxidation and ferroptosis in BC. Abbreviations: FAs, fatty acids; TME, tumor microenvironment; BC, breast cancer; ROS, reactive oxygen species; PUFA, polyunsaturated fatty acids; FAO, fatty acid oxidation; EMT, epithelial–mesenchymal transition

Possible Homo sapiens genes, matched automatically to the figure's text: FAS, IFNG, SLC7A11, FADS2, FADS1, MYC, GPX4, ACSL4, AR, STAT3, ZEB2, CPT1B
